Reaction: acetyl-CoA + chloramphenicol = chloramphenicol 3-acetate + CoA
Mass and charge balanced.

The same reaction in each source database:
- BiGG: Acetyl-CoA + Chloramphenicol = Coenzyme A + Chloramphenicol 3-acetate
- KEGG: Acetyl-CoA + Chloramphenicol <=> CoA + Chloramphenicol 3-acetate
- MetaCyc: chloramphenicol + acetyl-CoA => chloramphenicol 3-acetate + coenzyme A
- Rhea: chloramphenicol + acetyl-CoA = chloramphenicol 3-acetate + CoA
- ModelSEED: Acetyl-CoA + Chloramphenicol = CoA + Chloramphenicol 3-acetate

Names: CHLORAMPHENICOL-O-ACETYLTRANSFERASE-RXN; acetyl-CoA:chloramphenicol O3-acetyltransferase; Acetyl-CoA:chloramphenicol O3-acetyltransferase; CAT I; CAT II; CAT III; R03065; acetyl-CoA:chloramphenicol 3-O-acetyltransferase; chl or amphenicol acetyltransferase; chloramphenicol O-acetyltransferase; chloramphenicol acetylase; chloramphenicol acetyltransferase; chloramphenicol transacetylase
EC numbers: 2.3.1.28 (chloramphenicol O-acetyltransferase)
Source identifiers: BiGG CPOAT, KEGG R03065, MetaCyc CHLORAMPHENICOL-O-ACETYLTRANSFERASE-RXN, Rhea 18421, ModelSEED rxn02199
MetaNetX MNXR189143
